FOXM1 (Homo sapiens): relations recorded in PhosphoSitePlus

FOXM1 has its phosphorylation controlled by CDK1 [PMID 15024056, 18285455, 18669648, 19160488, 19737929, 21712546 and 10 more]; CDK2 [PMID 15024056, 16504183, 16875671, 16913845, 18285455, 19160488 and 1 more]; CDK4 [PMID 15302935, 18669648, 19276368, 21712546, 22094256, 22424773 and 11 more]; CDK6 [PMID 15302935, 18669648, 19276368, 21712546, 22094256, 22424773 and 11 more]; CHEK2 [PMID 17101782]; GSK3B [PMID 26912724]; PLK1 [PMID 19160488, 19651622, 20068231, 21712546, 22424773, 25533473 and 2 more].
FOXM1 has its state changed by CDK4 [PMID 15302935, 16913845, 18669648, 19276368, 21712546, 22094256 and 12 more]; PLK1 [PMID 19160488, 19651622, 20068231, 21712546, 22424773, 25533473 and 2 more].